Clpp (MGI:MGI:1858213)
GO-CAM causal activity model. Organism: Mus musculus.

Annotated activities:
- Clpp acts causally upstream of or within protein quality control for misfolded or incompletely synthesized proteins [sequence alignment: PMID 10754102]
- Clpp has peptidase activity [sequence alignment: PMID 10754102]
- Clpp has protein binding; input Clpx [physical interaction: PMID 10347188]
Other statements:
- Clpp (located in mitochondrion (part of brain)) [high throughput direct assay: PMID 14651853]
- Clpp (located in mitochondrion (part of heart)) [high throughput direct assay: PMID 14651853]
- Clpp (located in mitochondrion (part of liver)) [high throughput direct assay: PMID 14651853]
- Clpp (located in mitochondrion (part of metanephros)) [high throughput direct assay: PMID 14651853]
- Clpp (located in mitochondrion) [direct assay: PMID 10754102]